MNXR176406: isoprimeverose alpha-xylosidase

Reaction: alpha-D-Xylp-(1->6)-D-Glcp (MNXM11924) + H2O (WATER) = beta-D-glucose (MNXM1364060) + alpha-D-xylose (MNXM146363)
Mass and charge balanced.
Compounds:
- alpha-D-Xylp-(1->6)-D-Glcp (MNXM11924; chebi:147661), C11H20O10, charge 0, SMILES OC1O[C@H](CO[C@H]2OC[C@@H](O)[C@H](O)[C@H]2O)[C@@H](O)[C@H](O)[C@H]1O
- H2O (WATER; mnx:WATER), H2O, charge 0, SMILES [H]O[H]
- beta-D-glucose (MNXM1364060; chebi:15903), C6H12O6, charge 0, SMILES OC[C@H]1O[C@@H](O)[C@H](O)[C@@H](O)[C@@H]1O
- alpha-D-xylose (MNXM146363; chebi:28518), C5H10O5, charge 0, SMILES O[C@@H]1[C@@H](O)[C@@H](O)OC[C@H]1O
EC numbers: 3.2.1.177 (alpha-D-xyloside xylohydrolase)

The same reaction in each source database:
- ModelSEED rxn22870 (isoprimeverose alpha-xylosidase; RXN-12402.c): H2O + Xyl-alpha(1,6)-Glc = beta-D-Glucose + alpha-D-Xylose
